# NmlR - Comamonadaceae

Organism: Comamonadaceae
Source: RegPrecise 3
Regulator type: Transcription factor
Regulation mode: activator
Genomes: Rhodoferax ferrireducens DSM 15236 (2 genes); Polaromonas naphthalenivorans CJ2 (2 genes)
Most common sites: CTTCGAGTGCACTCGAAG, CTTGGAGCGCGCTCTAAC

Regulated gene orthologs, most conserved first:
- nmlR (Carbonyl stress transcriptional regulator, MerR family): 2 of 2 genomes (Rfer_4023, Pnap_2189)
- PF00248 (Aldo/keto reductase): 1 of 2 genomes (Rfer_4022)
- pcaC (4-carboxymuconolactone decarboxylase (EC 4.1.1.44)): 1 of 2 genomes (Pnap_2188)

Biological process: Carbonyl stress response
Effector: Diamide
Regulator family: MerR
